Pathway: IMP biosynthesis via de novo pathway
Organism: Colwellia psychrerythraea (strain 34H / ATCC BAA-681) (Vibrio psychroerythus)

Class: Purine metabolism

Sub-pathway: 5-amino-1-(5-phospho-D-ribosyl)imidazole from N(2)-formyl-N(1)-(5-phospho-D-ribosyl)glycinamide
Step 1 of 2: Phosphoribosylformylglycinamidine synthase, gene purL (CPS_3675), UniProt Q47XX7, EC 6.3.5.3
  N(2)-formyl-N(1)-(5-phospho-beta-D-ribosyl)glycinamide + L-glutamine + ATP + H2O = 2-formamido-N(1)-(5-O-phospho-beta-D-ribosyl)acetamidine + L-glutamate + ADP + phosphate + H(+) [RHEA:17129]
  Location: Cytoplasm
  Function: Phosphoribosylformylglycinamidine synthase involved in the purines biosynthetic pathway. Catalyzes the ATP-dependent conversion of formylglycinamide ribonucleotide (FGAR) and glutamine to yield formylglycinamidine ribonucleotide (FGAM) and glutamate.
  Evidence for the pathway: by sequence model
Step 2 of 2: Phosphoribosylformylglycinamidine cyclo-ligase, gene purM (CPS_3196), UniProt Q47Z78, EC 6.3.3.1
  2-formamido-N(1)-(5-O-phospho-beta-D-ribosyl)acetamidine + ATP = 5-amino-1-(5-phospho-beta-D-ribosyl)imidazole + ADP + phosphate + H(+) [RHEA:23032]
  Location: Cytoplasm
  Evidence for the pathway: by sequence model

Sub-pathway: 5-amino-1-(5-phospho-D-ribosyl)imidazole-4-carboxamide from 5-amino-1-(5-phospho-D-ribosyl)imidazole-4-carboxylate
Step 1 of 2: Phosphoribosylaminoimidazole-succinocarboxamide synthase, gene purC (CPS_2905), UniProt Q480B3, EC 6.3.2.6
  5-amino-1-(5-phospho-D-ribosyl)imidazole-4-carboxylate + L-aspartate + ATP = (2S)-2-[5-amino-1-(5-phospho-beta-D-ribosyl)imidazole-4-carboxamido]succinate + ADP + phosphate + 2 H(+) [RHEA:22628]
  Evidence for the pathway: by sequence model

Sub-pathway: 5-formamido-1-(5-phospho-D-ribosyl)imidazole-4-carboxamide from 5-amino-1-(5-phospho-D-ribosyl)imidazole-4-carboxamide (10-formyl THF route)
Step 1 of 1: Bifunctional purine biosynthesis protein PurH, gene purH (CPS_0552), UniProt Q489F4, EC 2.1.2.3, 3.5.4.10
  (6R)-10-formyltetrahydrofolate + 5-amino-1-(5-phospho-beta-D-ribosyl)imidazole-4-carboxamide = 5-formamido-1-(5-phospho-D-ribosyl)imidazole-4-carboxamide + (6S)-5,6,7,8-tetrahydrofolate [RHEA:22192]
  IMP + H2O = 5-formamido-1-(5-phospho-D-ribosyl)imidazole-4-carboxamide [RHEA:18445]
  Evidence for the pathway: by sequence model

Sub-pathway: IMP from 5-formamido-1-(5-phospho-D-ribosyl)imidazole-4-carboxamide
Step 1 of 1: Bifunctional purine biosynthesis protein PurH, gene purH (CPS_0552), UniProt Q489F4, EC 2.1.2.3, 3.5.4.10
  (6R)-10-formyltetrahydrofolate + 5-amino-1-(5-phospho-beta-D-ribosyl)imidazole-4-carboxamide = 5-formamido-1-(5-phospho-D-ribosyl)imidazole-4-carboxamide + (6S)-5,6,7,8-tetrahydrofolate [RHEA:22192]
  IMP + H2O = 5-formamido-1-(5-phospho-D-ribosyl)imidazole-4-carboxamide [RHEA:18445]
  Evidence for the pathway: by sequence model
